Glycolysis in Exiguobacterium artemiae (strain DSM 17290 / CCUG 55495 / CIP 109462 / JCM 13490 / 255-15) (Exiguobacterium sibiricum)

Class: Carbohydrate degradation

Sub-pathway: D-glyceraldehyde 3-phosphate and glycerone phosphate from D-glucose
Step 2 of 4: Glucose-6-phosphate isomerase, gene pgi (Exig_2289), UniProt B1YKI7, EC 5.3.1.9
  alpha-D-glucose 6-phosphate = beta-D-fructose 6-phosphate [RHEA:11816]
  Location: Cytoplasm
  Function: Catalyzes the reversible isomerization of glucose-6-phosphate to fructose-6-phosphate.
  Evidence for the pathway: by sequence model

Sub-pathway: D-glyceraldehyde 3-phosphate from glycerone phosphate
Step 1 of 1: Triosephosphate isomerase, gene tpiA (Exig_2395), UniProt B1YLE0, EC 5.3.1.1
  D-glyceraldehyde 3-phosphate = dihydroxyacetone phosphate [RHEA:18585]
  Location: Cytoplasm
  Evidence for the pathway: by sequence model

Sub-pathway: pyruvate from D-glyceraldehyde 3-phosphate
Step 2 of 5: Phosphoglycerate kinase, gene pgk (Exig_2396), UniProt B1YLE1, EC 2.7.2.3
  (2R)-3-phosphoglycerate + ATP = (2R)-3-phospho-glyceroyl phosphate + ADP [RHEA:14801]
  Location: Cytoplasm
  Evidence for the pathway: by sequence model
Step 4 of 5: Enolase, gene eno (Exig_2393), UniProt B1YLD8, EC 4.2.1.11
  (2R)-2-phosphoglycerate = phosphoenolpyruvate + H2O [RHEA:10164]
  Cofactors: Mg(2+)
  Location: Cytoplasm. Secreted. Cell surface
  Evidence for the pathway: by sequence model
